MNXR161704: Phospholipid: diacylglycerol acyltransferase (14:0/20:5(5Z,8Z,11Z,14Z,17Z)/14:0)

Reaction: 1,2-Diacyl-sn-glycerol(14:0/20:5(5Z,8Z,11Z,14Z,17Z)) (MNXM1091508) + Phosphatidylethanolamine(20:5(5Z,8Z,11Z,14Z,17Z)/14:0) (MNXM1093899) = 1-20:5(5Z,8Z,11Z,14Z,17Z)-2-lysophosphatidylethanolamine (MNXM1091657) + Triacylglycerol (14:0/20:5(5Z,8Z,11Z,14Z,17Z)/14:0) (MNXM1094162)
Not balanced or not checked.
Compounds:
- 1,2-Diacyl-sn-glycerol(14:0/20:5(5Z,8Z,11Z,14Z,17Z)) (MNXM1091508; biggM:12dgr140205n3)
- Phosphatidylethanolamine(20:5(5Z,8Z,11Z,14Z,17Z)/14:0) (MNXM1093899; biggM:pe205n3140)
- 1-20:5(5Z,8Z,11Z,14Z,17Z)-2-lysophosphatidylethanolamine (MNXM1091657; biggM:1agpe205)
- Triacylglycerol (14:0/20:5(5Z,8Z,11Z,14Z,17Z)/14:0) (MNXM1094162; biggM:tag140205n3140)

The same reaction in each source database:
- BiGG PLDAGAT_MYRS_EPA_MYRS_PE_14_c (Phospholipid: diacylglycerol acyltransferase (14:0/20:5(5Z,8Z,11Z,14Z,17Z)/14:0)): 1-20:5(5Z,8Z,11Z,14Z,17Z)-2-lysophosphatidylethanolamine + Triacylglycerol (14:0/20:5(5Z,8Z,11Z,14Z,17Z)/14:0) = 1,2-Diacyl-sn-glycerol(14:0/20:5(5Z,8Z,11Z,14Z,17Z)) + Phosphatidylethanolamine(20:5(5Z,8Z,11Z,14Z,17Z)/14:0)
